Pathway: S-adenosyl-L-methionine biosynthesis
Organism: Methanobrevibacter smithii (strain ATCC 35061 / DSM 861 / OCM 144 / PS)

Class: Amino-acid biosynthesis

Member: 5'-deoxyadenosine deaminase, gene dadD (Msm_1259), UniProt A5UMN6, EC 3.5.4.41, 3.5.4.31, 3.5.4.4, 3.5.4.28
  5'-deoxyadenosine + H2O + H(+) => 5'-deoxyinosine + NH4(+) [RHEA:42892]
  S-adenosyl-L-homocysteine + H2O + H(+) => S-inosyl-L-homocysteine + NH4(+) [RHEA:20716]
  S-methyl-5'-thioadenosine + H2O + H(+) => S-methyl-5'-thioinosine + NH4(+) [RHEA:25025]
  adenosine + H2O + H(+) => inosine + NH4(+) [RHEA:24408]
  Cofactors: Zn(2+)
  Evidence for the pathway: by sequence model

Sub-pathway: S-adenosyl-L-methionine from L-methionine
Step 1 of 1: S-adenosylmethionine synthase, gene mat (Msm_1340), UniProt A5UMW7, EC 2.5.1.6
  L-methionine + ATP + H2O = S-adenosyl-L-methionine + phosphate + diphosphate [RHEA:21080]
  Cofactors: Mg(2+)
  Evidence for the pathway: by sequence model
